cyp-14A5 (WB:WBGene00000373)
Organism: Caenorhabditis elegans
Type: Gene Ontology causal activity model

Annotated activities:
- cyp-14a5 acts in response to gamma radiation [PMID 19104912]